Indisetron hydrochloride (JAN)
KEGG drug D02632
Also called: Sinseron (TN)

[Properties]
  Formula: C17H23N5O. 2HCl
  Exact mass: 385.1436
  Mol weight: 386.32

[Efficacy]
  Anti-emetic, Serotonin 5-HT3 receptor antagonist

[Pathways of the targets]
  Serotonergic synapse (hsa04726)

[Interactions]
  Drug interaction

[Class]
  Gastrointestinal agent
  DG01489  5-HT3-receptor antagonist
  DG01762  Antiemetic

[Classification]
  Drug groups > Gastrointestinal agent > DG01489  5-HT3-receptor antagonist
  Drug groups > Gastrointestinal agent > DG01762  Antiemetic
  Target-based classification of drugs > Ion channels > Ligand-gated ion channels > Serotonin > HTR3
  New drug approvals in Japan [br08318.html] > Drugs with new active ingredients
  New drug approvals in the USA, Europe and Japan [br08328.html] > Approval dates by FDA, EMA and PMDA

[Cross-references]
  CAS: 160472-97-9
  PubChem: 17396802
  LigandBox: D02632
  NIKKAJI: J623.846G
